# NPM/ALK

Organism: Homo sapiens
Source: PhosphoSitePlus kinase-substrate dataset
Notation: residue and position, then seven residues on each side, with modifiable residues in lower case

Substrates (4):
- PKM (pyruvate kinase M1/2): Y105 FAsDPILyRPVAVAL in PK (in vivo and in vitro)
- WAS (WASP actin nucleation promoting factor): Y102 LLWEQELySQLVYST in WH1 (in vitro); Y291 AEtsKLIyDFIEDQG in PBD (in vivo and in vitro)
- MSH2 (mutS homolog 2): Y238 DFSTkDIyQDLNRLL in MutS_II (in vivo)
- STAT1 (signal transducer and activator of transcription 1): Y701 DGPkGtGyIktELIs (in vivo)
